Ethinyl Estradiol
Tanichthys albonubes, Comparative Toxicogenomics Database, MeSH D004997

Ethinyl Estradiol results in increased expression of mRNA:
- ESR1, ESR2A, ESR2B (PMID 36311250)

Ethinyl Estradiol results in increased expression of protein:
- ESR1 (PMID 36311250)
